One lipid class (a kind of Globoside DSGG), from SwissLipids.
SMILES: [C@H]([C@@H]([C@@H](CCCCCCCCCCCCCC)O)O)(NC(=O)*)CO[C@@H]1O[C@@H]([C@@H](O[C@@H]2O[C@@H]([C@H](O[C@@H]3[C@@H]([C@@H](O[C@H]4[C@@H]([C@H]([C@H]([C@H](O4)CO[C@]5(O[C@@]([C@@H]([C@H](C5)O)NC(C)=O)([H])[C@@H]([C@@H](CO)O)O)C([O-])=O)O)O[C@H]6[C@@H]([C@@H](O[C@]7(O[C@@]([C@@H]([C@H](C7)O)NC(C)=O)([H])[C@@H]([C@@H](CO)O)O)C([O-])=O)[C@H]([C@@H](CO)O6)O)O)NC(C)=O)[C@H]([C@@H](CO)O3)O)O)[C@@H]([C@H]2O)O)CO)[C@@H]([C@H]1O)O)CO

Name of this entry: Globoside DSGG (t18:0).